One subsystem of iCBG21FR (BioModels MODEL2102050001), a genome-scale metabolic model of Corynebacterium glutamicum ATCC 13032: 295 reactions and 267 genes (part 3 of 3).

201. Homoserine dehydrogenase (NADPH), EC 1.1.1.3
   L-Aspartate 4-semialdehyde + NADPH + H+ → L-Homoserine + NADP+  (cytosol)
   Genes: lcl_NC_006958_1_prot_WP_003854900_1_1147

202. Isochorismate synthase, EC 5.4.4.2
   Chorismate ⇌ Isochorismate  (cytosol)
   Genes: lcl_NC_006958_1_prot_WP_011014263_1_1254

203. SHCHCS
   Isochorismate + Succinic semialdehyde → Pyruvate + 2-Succinyl-6-hydroxy-2,4-cyclohexadiene-1-carboxylate  (cytosol)
   Genes: lcl_NC_006958_1_prot_WP_011013670_1_455

204. Isocitrate lyase, EC 4.1.3.1
   Isocitrate → Glyoxylate + Succinate  (cytosol)
   Genes: lcl_NC_006958_1_prot_WP_003859378_1_2213

205. Glyoxylate oxidase
   Glyoxylate + H2O + NAD+ → NADH + 2 H+ + Oxalate  (cytosol)
   Genes: lcl_NC_006958_1_prot_WP_011013720_1_527 or lcl_NC_006958_1_prot_WP_011015295_1_2545 or lcl_NC_006958_1_prot_WP_011015386_1_2669

206. 3-isopropylmalate dehydrogenase, EC 1.1.1.85
   3-Carboxy-2-hydroxy-4-methylpentanoate + NAD+ → NADH + H+ + 3-Carboxy-4-methyl-2-oxopentanoate  (cytosol)
   Genes: lcl_NC_006958_1_prot_WP_011014258_1_1248

207. 3-isopropylmalate dehydratase, EC 4.2.1.33
   3-Carboxy-2-hydroxy-4-methylpentanoate ⇌ 2-Isopropylmaleate + H2O  (cytosol)
   Genes: lcl_NC_006958_1_prot_WP_011014281_1_1274 and lcl_NC_006958_1_prot_WP_011014282_1_1275

208. Lactaldehyde dehydrogenase, EC 1.2.1.22
   L-Lactaldehyde + NAD+ + H2O → NADH + 2 H+ + L-Lactate  (cytosol)
   Genes: lcl_NC_006958_1_prot_WP_011013720_1_527 or lcl_NC_006958_1_prot_WP_011015295_1_2545 or lcl_NC_006958_1_prot_WP_011015386_1_2669

209. Mannose 1 phosphate guanylyltransferase, EC 2.7.7.13
   GTP + H+ + D-Mannose 1-phosphate → GDP-D-mannose + Diphosphate  (cytosol)
   Genes: lcl_NC_006958_1_prot_WP_011013863_1_717

210. Mannose-1-phosphate guanylyltransferase (GDP), EC 2.7.7.22
   GDP + H+ + D-Mannose 1-phosphate → GDP-D-mannose + Phosphate  (cytosol)
   Genes: lcl_NC_006958_1_prot_WP_011013863_1_717

211. Nucleoside-diphosphate kinase (ATP:GDP), EC 2.7.4.6
   GDP + ATP ⇌ GTP + ADP  (cytosol)
   Genes: lcl_NC_006958_1_prot_WP_003859294_1_2253

212. Nucleoside-diphosphate kinase (ATP:UDP), EC 2.7.4.6
   ATP + UDP ⇌ UTP + ADP  (cytosol)
   Genes: lcl_NC_006958_1_prot_WP_003859294_1_2253

213. Nucleoside-diphosphate kinase (ATP:CDP), EC 2.7.4.6
   ATP + CDP ⇌ ADP + CTP  (cytosol)
   Genes: lcl_NC_006958_1_prot_WP_003859294_1_2253

214. CDP-diacylglycerol synthetase (n-C16:0), EC 2.7.7.41
   1,2-dihexadecanoyl-sn-glycerol 3-phosphate + H+ + CTP → Diphosphate + CDP-1,2-dihexadecanoylglycerol  (cytosol)
   Genes: lcl_NC_006958_1_prot_WP_003857552_1_1919 or lcl_NC_006958_1_prot_WP_011014801_1_1881

215. CDP-diacylglycerol synthetase (C16:0, C19:0)
   1,2-sn-glycerol 3-phosphate + H+ + CTP → Cdp diacylglycerol (C16:0, C19:0) + Diphosphate  (cytosol)
   Genes: lcl_NC_006958_1_prot_WP_003857552_1_1919

216. DASYN190190
   H+ + 1,2-sn-glycerol 3-phosphate + CTP → Cdp diacylglycerol (C19:0, C19:0) + Diphosphate  (cytosol)
   Genes: lcl_NC_006958_1_prot_WP_003857552_1_1919

217. Nucleoside-diphosphate kinase (ATP:dTDP), EC 2.7.4.6
   DTDP + ATP ⇌ DTTP + ADP  (cytosol)
   Genes: lcl_NC_006958_1_prot_WP_003859294_1_2253

218. Nucleoside-diphosphate kinase (ATP:dGDP), EC 2.7.4.6
   ATP + DGDP ⇌ DGTP + ADP  (cytosol)
   Genes: lcl_NC_006958_1_prot_WP_003859294_1_2253

219. Nucleoside-diphosphate kinase (ATP:dUDP), EC 2.7.4.6
   ATP + DUDP ⇌ ADP + DUTP  (cytosol)
   Genes: lcl_NC_006958_1_prot_WP_003859294_1_2253

220. Nucleoside-diphosphate kinase (ATP:dCDP), EC 2.7.4.6
   DCDP + ATP ⇌ DCTP + ADP  (cytosol)
   Genes: lcl_NC_006958_1_prot_WP_003859294_1_2253

221. Nucleoside-diphosphate kinase (ATP:dADP), EC 2.7.4.6
   ATP + DADP ⇌ DATP + ADP  (cytosol)
   Genes: lcl_NC_006958_1_prot_WP_003859294_1_2253

222. Nicotinate D-ribonucleotide synthase (ATP), EC 2.7.1.173
   ATP + Nicotinate D-ribonucleoside → Nicotinate D-ribonucleotide + H+ + ADP  (cytosol)
   Genes: lcl_NC_006958_1_prot_WP_011013325_1_23

223. Nicotinamide ribonucleotide phosphohydrolase, EC 3.1.3.5, 3.1.3.-
   H2O + NMN → N Ribosylnicotinamide + Phosphate  (cytosol)
   Genes: lcl_NC_006958_1_prot_WP_011013325_1_23

224. 5'-nucleotidase (UMP), EC 3.1.3.5
   UMP + H2O → Uridine + Phosphate  (periplasm)
   Genes: lcl_NC_006958_1_prot_WP_011013569_1_324

225. Pyrroline-5-carboxylate reductase, EC 1.5.1.2
   2 H+ + 1-Pyrroline-5-carboxylate + NADPH → L-Proline + NADP+  (cytosol)
   Genes: lcl_NC_006958_1_prot_WP_003855505_1_400

226. Pyrroline-5-carboxylate reductase(nadh), EC 1.5.1.2, 1.5.99.8
   NADH + 2 H+ + 1-Pyrroline-5-carboxylate → L-Proline + NAD+  (cytosol)
   Genes: lcl_NC_006958_1_prot_WP_003855505_1_400

227. Phosphoglycolate phosphatase, EC 3.1.3.18
   2-Phosphoglycolate + H2O → Phosphate + Glycolate  (cytosol)
   Genes: lcl_NC_006958_1_prot_WP_003856980_1_2126 or lcl_NC_006958_1_prot_WP_011014410_1_1465

228. Phenylphosphate synthase, EC 2.7.9.-
   ATP + Phenol + H2O → AMP + Phosphate + Phenylphosphate + 2 H+  (cytosol)
   Genes: lcl_NC_006958_1_prot_WP_011013724_1_532 and lcl_NC_006958_1_prot_WP_011013725_1_533

229. Phosphomannomutase, EC 5.4.2.8
   D-Mannose 1-phosphate ⇌ D-Mannose 6-phosphate  (cytosol)
   Genes: lcl_NC_006958_1_prot_WP_003858287_1_663 or lcl_NC_006958_1_prot_WP_003863574_1_721 or lcl_NC_006958_1_prot_WP_011013744_1_562

230. Porphobilinogen synthase, EC 4.2.1.24
   2 5-Amino-4-oxopentanoate → Porphobilinogen + 2 H2O + H+  (cytosol)
   Genes: lcl_NC_006958_1_prot_WP_011013646_1_420

231. Hydroxymethylbilane synthase, EC 2.5.1.61, 4.3.1.8
   4 Porphobilinogen + H2O → Hydroxymethylbilane + 4 Ammonium  (cytosol)
   Genes: lcl_NC_006958_1_prot_WP_011013637_1_406

232. Uroporphyrinogen-III synthase, EC 4.2.1.75
   Hydroxymethylbilane → Uroporphyrinogen III + H2O  (cytosol)
   Genes: lcl_NC_006958_1_prot_WP_011013645_1_418

233. Uroporphyrinogen decarboxylase (uroporphyrinogen III), EC 4.1.1.37
   4 H+ + Uroporphyrinogen III → Coproporphyrinogen III + 4 CO2  (cytosol)
   Genes: lcl_NC_006958_1_prot_WP_011265560_1_424

234. Propionyl-CoA carboxylase, EC 6.4.1.3
   Propanoyl-CoA + ATP + Bicarbonate → H+ + ADP + (S)-Methylmalonyl-CoA + Phosphate  (cytosol)
   Genes: lcl_NC_006958_1_prot_WP_011013826_1_677

235. Prephenate dehydrogenase, EC 1.3.1.12
   Prephenate + NAD+ → NADH + 3-(4-Hydroxyphenyl)pyruvate + CO2  (cytosol)
   Genes: lcl_NC_006958_1_prot_WP_011013487_1_226

236. Prephenate dehydratase, EC 4.2.1.51, 4.2.1.91
   Prephenate + H+ → H2O + CO2 + Phenylpyruvate  (cytosol)
   Genes: lcl_NC_006958_1_prot_WP_003862609_1_2768

237. Protoporphyrinogen oxidase (aerobic), EC 1.3.3.4
   Protoporphyrinogen IX + 1.5 O2 → 3 H2O + Protoporphyrin  (cytosol)
   Genes: lcl_NC_006958_1_prot_WP_011014198_1_1165 or lcl_NC_006958_1_prot_WP_011265561_1_425

238. Ferrochelatase, EC 4.99.1.1
   Protoporphyrin + Fe2+ → 2 H+ + Protoheme  (cytosol)
   Genes: lcl_NC_006958_1_prot_WP_011014434_1_1496

239. Phosphoribosyl-AMP cyclohydrolase, EC 3.5.4.19
   1-(5-Phosphoribosyl)-AMP + H2O → 1-(5-Phosphoribosyl)-5-[(5-phosphoribosylamino)methylideneamino]imidazole-4-carboxamide  (cytosol)
   Genes: lcl_NC_006958_1_prot_WP_011014876_1_1985

240. 1-(5-phosphoribosyl)-5-[(5-phosphoribosylamino)methylideneamino)imidazole-4-carboxamide isomerase, EC 5.3.1.16
   1-(5-Phosphoribosyl)-5-[(5-phosphoribosylamino)methylideneamino]imidazole-4-carboxamide ⇌ 5-[(5-phospho-1-deoxyribulos-1-ylamino)methylideneamino]-1-(5-phosphoribosyl)imidazole-4-carboxamide  (cytosol)
   Genes: lcl_NC_006958_1_prot_WP_003856418_1_1988

241. Imidazole-glycerol-3-phosphate synthase, EC 4.1.3.-, 2.4.2.-
   L-Glutamine + 5-[(5-phospho-1-deoxyribulos-1-ylamino)methylideneamino]-1-(5-phosphoribosyl)imidazole-4-carboxamide → L-Glutamate + D-erythro-1-(Imidazol-4-yl)glycerol 3-phosphate + H+ + 5-Amino-1-(5-Phospho-D-ribosyl)imidazole-4-carboxamide  (cytosol)
   Genes: lcl_NC_006958_1_prot_WP_003856413_1_1986

242. Imidazoleglycerol-phosphate dehydratase, EC 4.2.1.19
   D-erythro-1-(Imidazol-4-yl)glycerol 3-phosphate → H2O + 3-(Imidazol-4-yl)-2-oxopropyl phosphate  (cytosol)
   Genes: lcl_NC_006958_1_prot_WP_003861983_1_1992

243. Phosphoribosylpyrophosphate synthetase, EC 2.7.6.1
   ATP + Alpha-D-Ribose 5-phosphate ⇌ 5-Phospho-alpha-D-ribose 1-diphosphate + AMP + H+  (cytosol)
   Genes: lcl_NC_006958_1_prot_WP_003860060_1_916

244. ATP phosphoribosyltransferase, EC 2.4.2.17
   5-Phospho-alpha-D-ribose 1-diphosphate + ATP → 1-(5-Phosphoribosyl)-ATP + Diphosphate  (cytosol)
   Genes: lcl_NC_006958_1_prot_WP_003856149_1_1463

245. Glutamine phosphoribosyldiphosphate amidotransferase, EC 2.4.2.14
   5-Phospho-alpha-D-ribose 1-diphosphate + L-Glutamine + H2O → L-Glutamate + 5-Phospho-beta-D-ribosylamine + Diphosphate  (cytosol)
   Genes: lcl_NC_006958_1_prot_WP_011014877_1_1989 or lcl_NC_006958_1_prot_WP_011265975_1_2464

246. Hypoxanthine phosphoribosyltransferase (Hypoxanthine), EC 2.4.2.8
   5-Phospho-alpha-D-ribose 1-diphosphate + Hypoxanthine → Diphosphate + IMP  (cytosol)
   Genes: lcl_NC_006958_1_prot_WP_003856205_1_1427 or lcl_NC_006958_1_prot_WP_006285928_1_2572

247. IMP dehydrogenase, EC 1.1.1.205
   IMP + H2O + NAD+ → NADH + H+ + Xanthosine 5'-phosphate  (cytosol)
   Genes: lcl_NC_006958_1_prot_WP_011013757_1_584 and lcl_NC_006958_1_prot_WP_011013758_1_585 and lcl_NC_006958_1_prot_WP_011015302_1_2554

248. Raffinose hydrolyzing enzyme, EC 3.2.1.26
   Raffinose + H2O → Melibiose + D-Fructose  (cytosol)
   Genes: lcl_NC_006958_1_prot_WP_011014131_1_1083 or lcl_NC_006958_1_prot_WP_020948636_1_2521

249. Sulfate adenylyltransferase, EC 2.7.7.4
   Sulfate + ATP + H+ → Diphosphate + Adenosine 5'-phosphosulfate  (cytosol)
   Genes: lcl_NC_006958_1_prot_WP_003862775_1_2685 or (lcl_NC_006958_1_prot_WP_003862775_1_2685 and lcl_NC_006958_1_prot_WP_011015403_1_2686)

250. Adenylyl-sulfate kinase, EC 2.7.1.25
   ATP + Adenosine 5'-phosphosulfate → H+ + 3'-Phosphoadenylyl sulfate + ADP  (cytosol)
   Genes: lcl_NC_006958_1_prot_WP_011013584_1_339 or (lcl_NC_006958_1_prot_WP_003862775_1_2685 and lcl_NC_006958_1_prot_WP_011015403_1_2686)

251. Sulfate adenyltransferase, EC 2.7.7.4
   ATP + Sulfate + GTP + H2O → Phosphate + GDP + Diphosphate + Adenosine 5'-phosphosulfate  (cytosol)
   Genes: lcl_NC_006958_1_prot_WP_003862775_1_2685 or lcl_NC_006958_1_prot_WP_011013696_1_484 or lcl_NC_006958_1_prot_WP_011013982_1_902 or (lcl_NC_006958_1_prot_WP_003862775_1_2685 and lcl_NC_006958_1_prot_WP_011015403_1_2686)

252. D-serine deaminase, EC 4.3.1.18
   D-Serine → Pyruvate + Ammonium  (cytosol)
   Genes: lcl_NC_006958_1_prot_WP_011014507_1_1599

253. O succinylhomoserine lyase  elimination   reversible, EC 4.2.99.9, 2.5.1.48, 4.3.1.-
   O-Succinyl-L-homoserine + H2O → Ammonium + 2-Oxobutanoate + H+ + Succinate  (cytosol)
   Genes: lcl_NC_006958_1_prot_WP_011015127_1_2323 or lcl_NC_006958_1_prot_WP_011015376_1_2659

254. Succinate-semialdehyde dehydrogenase (NADP), EC 1.2.1.79, 1.2.1.16
   H2O + NADP+ + Succinic semialdehyde → Succinate + 2 H+ + NADPH  (cytosol)
   Genes: lcl_NC_006958_1_prot_WP_011013348_1_51 or lcl_NC_006958_1_prot_WP_011013720_1_527 or lcl_NC_006958_1_prot_WP_011015326_1_2588

255. Sucrose hydrolyzing enzyme, EC 2.4.1.10, 2.4.1.4, 3.2.1.26, 3.2.1.48, 3.2.1.10, 3.2.1.20, 2.4.1.9
   H2O + Sucrose → D-Fructose + D-Glucose  (cytosol)
   Genes: lcl_NC_006958_1_prot_WP_011014131_1_1083 or lcl_NC_006958_1_prot_WP_020948636_1_2521

256. Acyl-[acyl-carrier-protein] synthetase (n-C14:0), EC 6.2.1.20
   ATP + Acyl carrier protein + Tetradecanoate (n-C14:0) → AMP + Myristoyl-ACP (n-C14:0ACP) + Diphosphate  (cytosol)
   Genes: lcl_NC_006958_1_prot_WP_003859586_1_2138

257. Acyl-(acyl carrier protein):phosphate acyltransferase (C14:0)
   H+ + Myristoyl-ACP (n-C14:0ACP) + Phosphate → Tetradecanoyl-phosphate (n-C14:0) + Acyl carrier protein  (cytosol)
   Genes: lcl_NC_006958_1_prot_WP_003859586_1_2138

258. Acyl-[acyl-carrier-protein] synthetase  (n-C14:1), EC 6.2.1.20
   Acyl carrier protein + Tetradecenoate (n-C14:1) + ATP → AMP + Diphosphate + Cis-tetradec-7-enoyl-[acyl-carrier protein] (n-C14:1)  (cytosol)
   Genes: lcl_NC_006958_1_prot_WP_003859586_1_2138

259. Acyl-(acyl carrier protein):phosphate acyltransferase (C14:1)
   H+ + Phosphate + Cis-tetradec-7-enoyl-[acyl-carrier protein] (n-C14:1) → Acyl carrier protein + Tetradecanoyl-phosphate (n-C14:1)  (cytosol)
   Genes: lcl_NC_006958_1_prot_WP_003859586_1_2138

260. Acyl-[acyl-carrier-protein] synthetase  (n-C16:0), EC 6.2.1.20
   Hexadecanoate (n-C16:0) + ATP + Acyl carrier protein → Palmitoyl-ACP (n-C16:0ACP) + AMP + Diphosphate  (cytosol)
   Genes: lcl_NC_006958_1_prot_WP_003859586_1_2138

261. Acyl-(acyl carrier protein):phosphate acyltransferase (C16:0)
   Palmitoyl-ACP (n-C16:0ACP) + Phosphate + H+ → Acyl carrier protein + Hexadecanoyl-phosphate (n-C16:0)  (cytosol)
   Genes: lcl_NC_006958_1_prot_WP_003859586_1_2138

262. Acyl-[acyl-carrier-protein] synthetase  (n-C16:1)
   Hexadecenoate (n-C16:1) + ATP + Acyl carrier protein → AMP + Cis-hexadec-9-enoyl-[acyl-carrier protein] (n-C16:1) + Diphosphate  (cytosol)
   Genes: lcl_NC_006958_1_prot_WP_003859586_1_2138

263. Acyl-(acyl carrier protein):phosphate acyltransferase (C16:1)
   H+ + Cis-hexadec-9-enoyl-[acyl-carrier protein] (n-C16:1) + Phosphate → Acyl carrier protein + Hexadecanoyl-phosphate (n-C16:1)  (cytosol)
   Genes: lcl_NC_006958_1_prot_WP_003859586_1_2138

264. Acyl-[acyl-carrier-protein] synthetase  (n-C18:1)
   Acyl carrier protein + Octadecenoate (n-C18:1) + ATP → Cis-octadec-11-enoyl-[acyl-carrier protein] (n-C18:1) + AMP + Diphosphate  (cytosol)
   Genes: lcl_NC_006958_1_prot_WP_003859586_1_2138

265. Acyl-(acyl carrier protein):phosphate acyltransferase (C18:1)
   H+ + Phosphate + Cis-octadec-11-enoyl-[acyl-carrier protein] (n-C18:1) → Acyl carrier protein + Octadecanoyl-phosphate (n-C18:1)  (cytosol)
   Genes: lcl_NC_006958_1_prot_WP_003859586_1_2138

266. Acyl-[acyl-carrier-protein] synthetase  (n-C18:0), EC 6.2.1.20
   Octadecanoate (n-C18:0) + ATP + Acyl carrier protein → Octadecanoyl-ACP (n-C18:0ACP) + AMP + Diphosphate  (cytosol)
   Genes: lcl_NC_006958_1_prot_WP_003859586_1_2138

267. Acyl-(acyl carrier protein):phosphate acyltransferase (C18:0)
   Octadecanoyl-ACP (n-C18:0ACP) + H+ + Phosphate → Acyl carrier protein + Octadecanoyl-phosphate (n-C18:0)  (cytosol)
   Genes: lcl_NC_006958_1_prot_WP_003859586_1_2138

268. Acyl-[acyl-carrier-protein] synthetase  (n-C12:0), EC 6.2.1.
   Acyl carrier protein + ATP + Dodecanoate (n-C12:0) → AMP + Diphosphate + Dodecanoyl-ACP (n-C12:0ACP)  (cytosol)
   Genes: lcl_NC_006958_1_prot_WP_003859586_1_2138

269. Acyl-(acyl carrier protein):phosphate acyltransferase (C12:0)
   H+ + Dodecanoyl-ACP (n-C12:0ACP) + Phosphate → Dodecanoly-phosphate (n-C12:0) + Acyl carrier protein  (cytosol)
   Genes: lcl_NC_006958_1_prot_WP_003859586_1_2138

270. Acyl-[acyl-carrier-protein] synthetase  (n-C10:0), EC 6.2.1.20
   ATP + Acyl carrier protein + Decanoate (n-C10:0) → AMP + Diphosphate + Decanoyl-ACP (n-C10:0ACP)  (cytosol)
   Genes: lcl_NC_006958_1_prot_WP_003859586_1_2138

271. Acyl-[acyl-carrier-protein] synthetase  (n-C8:0), EC 6.2.1.
   Acyl carrier protein + ATP + Octanoate (n-C8:0) → Octanoyl-ACP (n-C8:0ACP) + AMP + Diphosphate  (cytosol)
   Genes: lcl_NC_006958_1_prot_WP_003859586_1_2138

272. Glycerol-3-phosphate acyltransferase (C18:1), EC 2.3.1.15
   Glycerol 3-phosphate + Cis-octadec-11-enoyl-[acyl-carrier protein] (n-C18:1) → Acyl carrier protein + 1-octadec-11-enoyl-sn-glycerol 3-phosphate  (cytosol)
   Genes: lcl_NC_006958_1_prot_WP_003859586_1_2138

273. 1-hexadecanoyl-sn-glycerol 3-phosphate O-acyltransferase (n-C16:0), EC 2.3.1.51
   Palmitoyl-ACP (n-C16:0ACP) + 1-hexadecanoyl-sn-glycerol 3-phosphate → Acyl carrier protein + 1,2-dihexadecanoyl-sn-glycerol 3-phosphate  (cytosol)
   Genes: lcl_NC_006958_1_prot_WP_011014941_1_2077

274. Glycerol-3-phosphate acyltransferase (C16:0), EC 2.3.1.15
   Palmitoyl-ACP (n-C16:0ACP) + Glycerol 3-phosphate → Acyl carrier protein + 1-hexadecanoyl-sn-glycerol 3-phosphate  (cytosol)
   Genes: lcl_NC_006958_1_prot_WP_003859586_1_2138

275. Glycerol-3-phosphate acyltransferase (C14:0), EC 2.3.1.15
   Myristoyl-ACP (n-C14:0ACP) + Glycerol 3-phosphate → 1-tetradecanoyl-sn-glycerol 3-phosphate + Acyl carrier protein  (cytosol)
   Genes: lcl_NC_006958_1_prot_WP_003859586_1_2138

276. Adentylate kinase (ITP)
   ITP + AMP ⇌ ADP + IDP  (cytosol)
   Genes: lcl_NC_006958_1_prot_WP_003854403_1_537

277. Nucleoside diphosphate kinase  ATPIDP, EC 2.7.4.6
   ATP + IDP → ITP + ADP  (cytosol)
   Genes: lcl_NC_006958_1_prot_WP_003859294_1_2253

278. Alcohol dehydrogenase  reverse rxn  acetaldehyde   ethanol, EC 1.1.1.1, 1.1.1.71
   NADH + Acetaldehyde + H+ → NAD+ + Ethanol  (cytosol)
   Genes: lcl_NC_006958_1_prot_WP_011014164_1_1124 or lcl_NC_006958_1_prot_WP_011015397_1_2680

279. Alcohol dehydrogenase (ethanol), EC 1.1.1.1, 1.1.1.71
   Ethanol + NAD+ ⇌ NADH + H+ + Acetaldehyde  (cytosol)
   Genes: lcl_NC_006958_1_prot_WP_011014164_1_1124 or lcl_NC_006958_1_prot_WP_011015397_1_2680 or lcl_NC_006958_1_prot_WP_011015597_1_2920

280. Alcohol dehydrogenase (ethanol, NADP), EC 1.1.1.71, 1.1.1.184, 1.1.1.2, 1.1.1.1, 1.1.1.21
   Acetaldehyde + H+ + NADPH → NADP+ + Ethanol  (cytosol)
   Genes: lcl_NC_006958_1_prot_WP_011013571_1_326

281. Aldehyde dehydrogenase (acetaldehyde, NAD), EC 1.2.1.5, 1.2.1.3
   NAD+ + H2O + Acetaldehyde → NADH + Acetate + 2 H+  (cytosol)
   Genes: lcl_NC_006958_1_prot_WP_011013720_1_527 or lcl_NC_006958_1_prot_WP_011015295_1_2545 or lcl_NC_006958_1_prot_WP_011015386_1_2669 or lcl_NC_006958_1_prot_WP_011265946_1_2345

282. Aldehyde dehydrogenase (acetaldehyde, NADP), EC 1.2.1.5, 1.2.1.4, 1.2.1.-
   H2O + Acetaldehyde + NADP+ → Acetate + NADPH + 2 H+  (cytosol)
   Genes: lcl_NC_006958_1_prot_WP_011013720_1_527 or lcl_NC_006958_1_prot_WP_011015386_1_2669

283. L-asparaginase, EC 3.5.1.38, 3.5.1.1, 3.5.5.4
   H2O + L-Asparagine → Ammonium + L-Aspartate  (cytosol)
   Genes: lcl_NC_006958_1_prot_WP_003860401_1_2035

284. Asparagine synthase (glutamine-hydrolysing), EC 6.3.5.4
   ATP + L-Glutamine + H2O + L-Aspartate → L-Glutamate + AMP + H+ + L-Asparagine + Diphosphate  (cytosol)
   Genes: lcl_NC_006958_1_prot_WP_011014952_1_2088

285. Aspartate 1-decarboxylase, EC 4.1.1.11, 4.1.1.15
   H+ + L-Aspartate → Beta-Alanine + CO2  (cytosol)
   Genes: lcl_NC_006958_1_prot_WP_003857183_1_135

286. FMN adenylyltransferase, EC 2.7.7.2
   ATP + H+ + FMN → FAD + Diphosphate  (cytosol)
   Genes: lcl_NC_006958_1_prot_WP_011014798_1_1876

287. 1,4-alpha-glucan branching enzyme (glycogen -> bglycogen), EC 2.4.1.18
   Glycogen → Branching glycogen  (cytosol)
   Genes: lcl_NC_006958_1_prot_WP_011014214_1_1188

288. Glycogen phosphorylase, EC 2.4.1.1
   Branching glycogen + Phosphate → D-Glucose 1-phosphate  (cytosol)
   Genes: lcl_NC_006958_1_prot_WP_011014275_1_1268

289. Glycogen debranching enzyme (bglycogen -> glycogen), EC 2.4.1.18
   Branching glycogen → Glycogen  (cytosol)
   Genes: lcl_NC_006958_1_prot_WP_011014885_1_1999

290. Glycogen phosphorylase
   Glycogen + Phosphate → D-Glucose 1-phosphate  (cytosol)
   Genes: lcl_NC_006958_1_prot_WP_011014214_1_1188 or lcl_NC_006958_1_prot_WP_011014275_1_1268 or lcl_NC_006958_1_prot_WP_011014871_1_1979

291. Riboflavin kinase, EC 2.7.1.26
   Riboflavin + ATP → H+ + ADP + FMN  (cytosol)
   Genes: lcl_NC_006958_1_prot_WP_011014410_1_1465 or lcl_NC_006958_1_prot_WP_011014798_1_1876

292. Riboflavin synthase, EC 2.5.1.78, 2.5.1.9
   4-(1-D-Ribitylamino)-5-aminouracil + 3,4-dihydroxy-2-butanone 4-phosphate → 2 H2O + 6,7-Dimethyl-8-(1-D-ribityl)lumazine + Phosphate  (cytosol)
   Genes: lcl_NC_006958_1_prot_WP_003856018_1_1549 and lcl_NC_006958_1_prot_WP_011014470_1_1551

293. Riboflavin synthase, EC 2.5.1.9
   2 6,7-Dimethyl-8-(1-D-ribityl)lumazine → Riboflavin + 4-(1-D-Ribitylamino)-5-aminouracil  (cytosol)
   Genes: lcl_NC_006958_1_prot_WP_003856018_1_1549 and lcl_NC_006958_1_prot_WP_011014470_1_1551

294. DTDP-4-dehydrorhamnose reductase, EC 1.1.1.133
   H+ + NADPH + DTDP-4-dehydro-6-deoxy-L-mannose → DTDP-L-rhamnose + NADP+  (cytosol)
   Genes: lcl_NC_006958_1_prot_WP_011013573_1_328

295. TDPDRRr
   DTDP-L-rhamnose + NADP+ ⇌ NADPH + H+ + DTDP-4-dehydro-6-deoxy-L-mannose  (cytosol)
   Genes: lcl_NC_006958_1_prot_WP_011013573_1_328

Subsystem: G cgb01110